Relations of Homo sapiens RNF187 in Comparative Toxicogenomics Database, through Pathway Commons
This database curates links between chemicals and genes. Its gene-to-gene pairs are inferred by rule, often only because both genes are linked to the same chemical, so the cited papers may not show a direct effect.

RNF187 has its expression controlled by TRIM7 [PMID 25851810].
RNF187 is affected by Arsenic [PMID 25304211]; Enterolactone [PMID 19167446]; N,N,N',N'-tetrakis(2-pyridylmethyl)ethylenediamine [PMID 12756304]; N-[2-(4-bromocinnamylamino)ethyl]isoquinoline-5-sulfonamide [PMID 25851810]; N-benzyloxycarbonyl-L-leucyl-L-leucyl-L-leucinal [PMID 25851810]; Ro 31-8220 [PMID 25851810]; U0126 [PMID 25851810]; all-trans-retinoic acid [PMID 33167477]; cadmium atom [PMID 24376830]; coumestrol [PMID 19167446]; cyclosporin A [PMID 20106945, 27989131]; dexamethasone [PMID 25047013]; hydralazine [PMID 17183730]; lead(0) [PMID 28903495]; paracetamol [PMID 29067470, 33387578]; perfluorononanoic acid [PMID 32588087]; perfluorooctanoic acid [PMID 25868421]; phorbol 13-acetate 12-myristate [PMID 25851810]; silicon dioxide [PMID 34973136]; sunitinib [PMID 31533062]; valproic acid [PMID 17183730, 17292431, 23179753, 25979313, 29154799].